UDP-4-deoxy-4-formamido-beta-L-arabinose biosynthesis in Shigella flexneri serotype 5b (strain 8401)

Class: Nucleotide-sugar biosynthesis

Sub-pathway: UDP-4-deoxy-4-formamido-beta-L-arabinose from UDP-alpha-D-glucuronate
Step 1 of 3: Bifunctional polymyxin resistance protein ArnA, gene arnA (SFV_2325), UniProt Q0T2M8, EC 2.1.2.13, 1.1.1.305
  UDP-alpha-D-glucuronate + NAD(+) = UDP-beta-L-threo-pentopyranos-4-ulose + CO2 + NADH [RHEA:24702]
  UDP-4-amino-4-deoxy-beta-L-arabinose + (6R)-10-formyltetrahydrofolate = UDP-4-deoxy-4-formamido-beta-L-arabinose + (6S)-5,6,7,8-tetrahydrofolate + H(+) [RHEA:24706]
  Function: Bifunctional enzyme that catalyzes the oxidative decarboxylation of UDP-glucuronic acid (UDP-GlcUA) to UDP-4-keto-arabinose (UDP-Ara4O) and the addition of a formyl group to UDP-4-amino-4-deoxy-L-arabinose (UDP-L-Ara4N) to form UDP-L-4-formamido-arabinose (UDP-L-Ara4FN). The modified arabinose is attached to lipid A and is required for resistance to polymyxin and cationic antimicrobial peptides.
  Evidence for the pathway: by sequence model
Step 2 of 3: UDP-4-amino-4-deoxy-L-arabinose--oxoglutarate aminotransferase, gene arnB (SFV_2323), UniProt Q0T2N0, EC 2.6.1.87
  UDP-4-amino-4-deoxy-beta-L-arabinose + 2-oxoglutarate = UDP-beta-L-threo-pentopyranos-4-ulose + L-glutamate [RHEA:24710]
  Cofactors: pyridoxal 5'-phosphate
  Function: Catalyzes the conversion of UDP-4-keto-arabinose (UDP-Ara4O) to UDP-4-amino-4-deoxy-L-arabinose (UDP-L-Ara4N). The modified arabinose is attached to lipid A and is required for resistance to polymyxin and cationic antimicrobial peptides.
  Evidence for the pathway: by sequence model
Step 3 of 3: Bifunctional polymyxin resistance protein ArnA, gene arnA (SFV_2325), UniProt Q0T2M8, EC 2.1.2.13, 1.1.1.305
  UDP-alpha-D-glucuronate + NAD(+) = UDP-beta-L-threo-pentopyranos-4-ulose + CO2 + NADH [RHEA:24702]
  UDP-4-amino-4-deoxy-beta-L-arabinose + (6R)-10-formyltetrahydrofolate = UDP-4-deoxy-4-formamido-beta-L-arabinose + (6S)-5,6,7,8-tetrahydrofolate + H(+) [RHEA:24706]
  Evidence for the pathway: by sequence model
